Reaction: 3A-Deolivosylpremithramycin B (MNXM1363395) + dTDP (MNXM152) + 3 H(+) (MNXM1) = Premithramycin A3 (MNXM1371086) + dTDP-D-olivose (MNXM2670)
Mass and charge balanced.
Compounds:
- 3A-Deolivosylpremithramycin B (MNXM1363395; chebi:81905), C47H62O21, charge 0, SMILES CO[C@@H]1C(O)=C(C(C)=O)C(=O)[C@@]2(O[C@H]3C[C@@H](O[C@H]4C[C@@H](O[C@H]5C[C@](C)(O)[C@H](O)[C@@H](C)O5)[C@@H](O)[C@@H](C)O4)[C@H](O)[C@@H](C)O3)C(=O)C3=C(O)C4=C(O)C(C)=C(O[C@H]5C[C@@H](O)[C@H](O)[C@@H](C)O5)C=C4C=C3C[C@@H]12
- dTDP (MNXM152; chebi:58369), C10H13N2O11P2, charge -3, SMILES CC1=CN([C@H]2C[C@H](O)[C@@H](COP(=O)([O-])OP(=O)([O-])[O-])O2)C(=O)NC1=O
- H(+) (MNXM1; mnx:PROTON), H, charge 1, SMILES [H+]
- Premithramycin A3 (MNXM1371086; chebi:32048), C41H52O18, charge 0, SMILES CO[C@@H]1C(O)=C(C(C)=O)C(=O)[C@@]2(O[C@H]3C[C@@H](O[C@H]4C[C@@H](O[C@H]5C[C@](C)(O)[C@H](O)[C@@H](C)O5)[C@@H](O)[C@@H](C)O4)[C@H](O)[C@@H](C)O3)C(=O)C3=C(O)C4=C(O)C(C)=C(O)C=C4C=C3C[C@@H]12
- dTDP-D-olivose (MNXM2670; chebi:29729), C16H26N2O14P2, charge 0, SMILES CC1=CN([C@H]2C[C@H](O)[C@@H](COP(=O)(O)OP(=O)(O)O[C@@H]3C[C@@H](O)[C@H](O)[C@@H](C)O3)O2)C(=O)NC1=O

The same reaction in each source database:
- KEGG: Premithramycin A3 + dTDP-D-olivose <=> 3A-Deolivosylpremithramycin B + dTDP
- MetaCyc: premithramycin A3 + dTDP-alpha-D-olivose => 3A-deolivosylpremithramycin B + dTDP + H+

Names: dTDP-D-olivose:premithramycin-A3 D-olivosyltransferase
EC numbers: 2.4.1; 2.4.1.-
Source identifiers: KEGG R09351, MetaCyc RXN-13380
MetaNetX MNXR196246
